LexA regulon
Burkholderia vietnamiensis G4, RegPrecise 3

Biological process: SOS response
Effector: DNA damage
Regulator family: LexA
Regulator locus tag: Bcep1808_1552
Regulog: LexA - Burkholderia
Regulator type: Transcription factor
Regulation mode: repressor
Size: 21 genes in 12 operons
Method: comparative genomics reconstruction; positions are relative to the first gene's start codon

Regulated operons:
Operon PF04055
  Site: TACTGTATAAATGTACAGTA at -34 (score 6.4)
  PF04055 (Bcep1808_0987): DNA repair photolyase
Operon PF10616-PF00589
  Site: TACTGTATGTTTGTACAGTA at -89 (score 6.2)
  PF10616 (Bcep1808_3790): Protein of unknown function DUF2471
  PF00589 (Bcep1808_3791): Predicted integrase/recombinase
Operon uvrA
  Site: AACTGTATGAATGTACAGTA at -108 (score 6.1)
  uvrA (Bcep1808_6497): Excinuclease ABC subunit A
Operon lexA
  Sites: TACTGTATAAAAATACAGCT at -45 (score 5.9); CACTGTCTATCCATACAGTT at -25 (score 5.8)
  lexA (Bcep1808_1552): SOS-response repressor and protease LexA (EC 3.4.21.88)
Operon recA-recX
  Site: CACTGTTTTTTTATACAGTG at -93 (score 6)
  recA (Bcep1808_2763): Recombinase A
  recX (Bcep1808_2762): Regulatory protein RecX
Operon BPSS1334
  Site: AGCTGTATAACCAACCAGTA at -140 (score 5)
  BPSS1334 (Bcep1808_4711): Conserved hypothetical protein
Operon imuA-imuB-dnaE2
  Site: TACTGTATATCCATACAGTT at -32 (score 6.1)
  imuA (Bcep1808_2932): Predicted RecA/RadA recombinase
  imuB (Bcep1808_2931): DNA polymerase-like protein PA0670
  dnaE2 (Bcep1808_2930): DNA polymerase III alpha subunit (EC 2.7.7.7)
Operon dinB
  Site: CACTGTGTTTTTGTACAGTA at -28 (score 5.9)
  dinB (Bcep1808_2222): DNA polymerase IV (EC 2.7.7.7)
Operon imuA
  Site: TACTGTATATCCATACAGCT at -36 (score 5.7)
  imuA (Bcep1808_6888): Predicted RecA/RadA recombinase
Operon PF08774-PF06733
  Site: ACCTGTACAAACGTACAGTG at -30 (score 5.4)
  PF08774 (Bcep1808_4916): Hypothetical protein, restriction endonuclease-like VRR-NUC domain
  PF06733 (Bcep1808_4917): DinG family ATP-dependent helicase CPE1197
Operon imuA-imuB-dnaE2
  Site: TACTGTATATCCATACAGCT at -34 (score 5.7)
  imuA (Bcep1808_2009): Predicted RecA/RadA recombinase
  imuB (Bcep1808_2008): DNA polymerase-like protein PA0670
  dnaE2 (Bcep1808_2007): DNA polymerase III alpha subunit (EC 2.7.7.7)
Operon imuA-imuB-dnaE2
  Site: ACCTGTATATTTATACAGTG at -39 (score 5.9)
  imuA (Bcep1808_7144): Predicted RecA/RadA recombinase
  imuB (Bcep1808_7143): DNA polymerase-like protein PA0670
  dnaE2 (Bcep1808_7142): DNA polymerase III alpha subunit (EC 2.7.7.7)
